(Gal)1 (Glc)1 (Neu4Ac5Ac9Ac)1 (Cer)1
KEGG glycan G10291

[Properties]
Mass: 699.6 (Cer)
Composition: (Gal)1 (Glc)1 (Neu4Ac5Ac9Ac)1 (Cer)1

[Cross-references]
CCSD
GlyTouCan: G29027SX
JCGGDB: JCGG-STR007881
